Protein: NEDD9 (neural precursor cell expressed, developmentally down-regulated 9)
Species: Homo sapiens
Database: PhosphoSitePlus regulatory sites
Protein type: Adaptor/scaffold; Motility/polarity/chemotaxis
UniProt: Q14511

Modified sites with a known effect (6):
- Y12 phosphorylation: NLMARALyDNVPECA | domain SH3_9 | function: molecular association, regulation | process: cytoskeletal reorganization | protein binding: Src (induced); FAK (induced) | note: MMP9 secretion and invadopodia formation requires Y12 phosphorylation and SH3 domain. | PMID 29876004
- Y189 phosphorylation: SHTTQGVyDIPPSSA | process: cell motility, inhibited; cell adhesion, altered | note: Y189D may have reduced dynamics in comparison to WT. | PMID 23874939
- S296 phosphorylation: PVARRHQsLSPNHPP | function: molecular association, regulation | protein binding: AurA (disrupted) | PMID 16184168
- S369 phosphorylation: VDGINRLsFSSTGST | function: protein degradation | process: cell motility, inhibited | protein binding: FAK (disrupted) | PMID 19539609; 25817040
- S780 phosphorylation: RNKVMNSsNQLCEQL | domain CAS_C | function: molecular association, regulation; intracellular localization | process: cell motility, induced | protein binding: PLK1 (effect not reported) | note: localization of HEF1 to FAs | PMID 29191835
- T804 phosphorylation: AALHYPStTALQEMV | domain CAS_C | function: molecular association, regulation; intracellular localization | process: cell motility, induced | protein binding: PLK1 (effect not reported) | note: localization of HEF1 to FAs | PMID 29191835
